Domperidone
Homo sapiens, Comparative Toxicogenomics Database, MeSH D004294

Domperidone results in decreased expression of protein:
- IL6, TGFB1 (PMID 10568223)

Domperidone results in increased expression of mRNA:
- CYP1A1 (PMID 9860486)

Domperidone results in decreased activity of protein:
- KCNH2 (PMID 15640612)

Domperidone results in increased expression of protein:
- PRL (PMID 1304515)

Interactions in context:
- ABCB1 gene SNP affects the susceptibility to Domperidone (PMID 21063774)
- ADRA1D gene SNP affects the susceptibility to Domperidone (PMID 21063774)
- CYP1A2 protein results in increased hydroxylation of Domperidone (PMID 15327587)
- CYP2B6 protein results in increased hydroxylation of Domperidone (PMID 15327587)
- CYP2C8 protein results in increased hydroxylation of Domperidone (PMID 15327587)
- CYP2D6 protein results in increased hydroxylation of Domperidone (PMID 15327587)
- CYP3A4 protein results in increased hydroxylation of and results in decreased alkylation of Domperidone (PMID 15327587)
- Domperidone inhibits the reaction [KCNH2 protein results in increased transport of Thallium] (PMID 19583963)
- KCNH2 gene SNP affects the susceptibility to Domperidone (PMID 21063774)
- Domperidone inhibits the reaction [Deoxyepinephrine results in decreased expression of PRL protein] (PMID 8532072)
- Domperidone inhibits the reaction [Dopamine results in decreased expression of PRL protein] (PMID 8532072)
- Domperidone inhibits the reaction [SLC22A2 protein results in increased uptake of 4-(4-dimethylaminostyryl)-1-methylpyridinium] (PMID 21599003)
- Domperidone binds to and results in decreased activity of THRA protein (PMID 25752796)

Effects on cell and tissue processes:
- Domperidone inhibits the reaction [Nicardipine results in increased glomerular filtration], in Kidney (PMID 3327930)
- Domperidone results in increased regulation of blood pressure, in Cardiovascular System (PMID 3058373)
